TMEM30A (Homo sapiens): relations recorded in Comparative Toxicogenomics Database
Pathway Commons computed the links between genes from records about chemicals. Many just mean that two genes share a chemical or a treatment in the cited papers.

TMEM30A has its expression controlled by NOG [PMID 27188386].
TMEM30A is affected by (-)-demecolcine [PMID 23649840]; 2,3,7,8-tetrachlorodibenzodioxine [PMID 19465110, 19574409, 20106945, 21632981, 34747641]; 3-methylcholanthrene [PMID 20348232]; 4,4'-sulfonyldiphenol [PMID 31601247]; Bisphenol B [PMID 34186270]; N(alpha)-methyl-L-tryptophan [PMID 31054353]; aflatoxin B1 [PMID 20106945]; aflatoxin M1 [PMID 30928695]; benzo[a]pyrene diol epoxide I [PMID 20018196]; bisphenol A [PMID 28505145, 29275510, 31601247, 34947998]; bisphenol F [PMID 34186270]; butanal [PMID 26079696]; copper(II) sulfate [PMID 19549813]; coumestrol [PMID 19167446]; cyclosporin A [PMID 25562108]; diethylstilbestrol [PMID 36621641]; diuron [PMID 35967413]; dorsomorphin [PMID 27188386]; ethyl methanesulfonate [PMID 23649840]; formaldehyde [PMID 23649840]; hydrogen peroxide [PMID 20044591]; ivermectin [PMID 32959892]; lead(0) [PMID 28903495]; methyl methanesulfonate [PMID 23649840]; paracetamol [PMID 22230336].
TMEM30A is affected by trichostatin A [PMID 28542535]; valproic acid [PMID 23179753, 25979313, 26272509, 27188386, 28001369, 29154799]; zoledronic acid [PMID 20977926].
TMEM30A is in a complex with AHR.